Reaction: 2-Hydroxy-2,4-pentadienoate <-> 2-Oxo-4-pentenoate (SABIO-RK)
MetaNetX Reaction: MNXR126514
Rhea Reaction: 31297
MetaCyc Reaction: RXN-7282

Bacillus subtilis: 2-hydroxymuconate tautomerase (EC 5.3.2.6), ywhB (P70994). Source: Kinetic and stereochemical analysis of YwhB, a 4-oxalocrotonate tautomerase homologue in Bacillus subtilis: mechanistic implications for the YwhB- and 4-oxalocrotonate tautomerase-catalyzed reactions (PMID 17902707).
  2-Hydroxy-2,4-pentadienoate => 2-Oxo-4-pentenoate; rate law Michaelis-Menten; recombinant; pH 7.3, 23 °C; concentration(2-Hydroxy-2,4-pentadienoate) 3e-05 to 0.0006 M, Km(2-Hydroxy-2,4-pentadienoate) 0.000243 ± 4.2e-05 M, kcat 112 ± 14 s^-1, kcat/Km(2-Hydroxy-2,4-pentadienoate) 4.6e+05 ± 8e+04 M^-1 s^-1, concentration(unknown compound) 0.74 mg/ml
  2-Hydroxy-2,4-pentadienoate => 2-Oxo-4-pentenoate
Escherichia coli: Interconverting keto- and enol- groups (EC 5.3.2), pptA (P31992). Source: The crystal structure of YdcE, a 4-oxalocrotonate tautomerase homologue from Escherichia coli, confirms the structural basis for oligomer diversity (PMID 12356301).
  2-Hydroxy-2,4-pentadienoate => 2-Oxo-4-pentenoate; recombinant; pH 7.3, 23 °C; kcat 70 ± 13 s^-1, kcat/Km(2-Hydroxy-2,4-pentadienoate) 3.2e+05 M^-1 s^-1, Km(2-Hydroxy-2,4-pentadienoate) 0.00022 ± 6e-05 M